Type: protein
Organism: Homo sapiens

Targets:
- [this protein] stabilizes SMARCE1 (indirect). PMID 20829358
- [this protein] is a component of Embryonic stem cell-specific SWI/SNF (complex). PMID 19279220
- [this protein] is a component of GBAF (complex). PMID 30397315
- [this protein] is a component of Muscle cell-specific SWI/SNF ARID1A variant (complex). PMID 11073988
- [this protein] is a component of Muscle cell-specific SWI/SNF ARID1B variant (complex). PMID 11073988
- [this protein] is a component of Muscle cell-specific SWI/SNF SMARCA4 variant (complex). PMID 11073988
- [this protein] is a component of Neural progenitor-specific SWI/SNF (complex). PMID 25195934
- [this protein] is a component of SWI/SNF ACTL6A-ARID1A-SMARCA2 variant (complex). PMID 30397315
- [this protein] is a component of SWI/SNF ACTL6B varian (complex). PMID 30397315
- [this protein] is a component of SWI/SNF complex (complex). PMID 15627498

Regulator: SMARCC1
Identifier: Q92922
Protein name: SWI/SNF complex subunit SMARCC1